# 4-hydroxytamoxifen
Type: synthetic organic

Targets:
Estrogen receptor-α [ESR1] (agonist; pKi 9.8; human; PMID 9048584)
Estrogen receptor-α [ESR1] (antagonist; pIC50 8.7; human; PMID 16307879)
Estrogen receptor-α [ESR1] (antagonist; pKi 9.8; human; PMID 9048584)
Estrogen receptor-β [ESR2] (antagonist; pKi 10.6; human; PMID 9048584)
Estrogen-related receptor-γ [ESRRG] (agonist, inverse agonist; pKd 7.5; human; PMID 11447273)
Estrogen-related receptor-γ [ESRRG] (agonist, inverse agonist; pIC50 7.9; human; PMID 16307879)
GPER [GPER1] (agonist; human; PMID 15705806)